Organism: Alternaria alternata NBRC 8984
Core enzymes: NRPS, NRPS

Genes, in cluster order
- AMT1 (BAI44739.1): nonribosomal peptide synthetase AMT1
- AMT3 (BAF76161.2): cytochrome P450 monooxygenase AMT3
- AMT2 (BAC84994.1): aldo-keto reductase AMT2
- AMT5 (BAI44740.1): transaminase AMT5
- AMT6 (BAI44741.1): isopropyl malate dehydrogenase AMT6
- AMT7 (BAI44742.1): isopropyl malate synthase AMT7
- AMT8 (BAI44743.1): aconitase AMT8
- AMT4 (BAF76162.1): thioesterase AMT4
- AMT9 (BAI44744.1): methyltransferase AMT9
- AMT10 (BAI44745.1): nonribosomal peptide synthetase AMT10
- AMTR1 (BAI44746.1): transcription factor AMTR1

References: PMID 15066029, PMID 17990954, doi:10.1111/j.1365-2958.2004.04004.x

The cluster makes AM-toxin (FunBGCs FBGC00306).